# Dnr regulon

Organism: Ralstonia pickettii 12J
Source: RegPrecise 3
Regulator type: Transcription factor
Regulation mode: activator
Size: 6 genes in 1 operons
Method: comparative genomics reconstruction; positions are relative to the first gene's start codon

Regulated operons:
- Rpic_4059-Rpic_4060-Rpic_4061-Rpic_4062-Rpic_4063-Rpic_4064. Site: GTGTGACGAAAGTCAATT at -136 (score 4.7). Genes: Rpic_4059: nitrous oxide reductase; Rpic_4060: putative transmembrane regulatory protein nosR; Rpic_4061: putative copper binding periplasmic protein; Rpic_4062: putative copper ATP-binding ABC transporter; Rpic_4063: putative NosY transmembrane protein; Rpic_4064: NosL family protein.

Biological process: Denitrification
Effector: Nitric oxide
Regulator family: CRP
Regulator locus tag: Rpic_2109
Regulog: Dnr - Ralstonia
